EC 3.4.21.B25: PACE4 proprotein convertase (BRENDA) (part 1 of 2)
Reaction: releases mature proteins from their proproteins by cleavage of Arg-Xaa-Yaa-Arg-Zaa bonds, where Xaa can be any amino acid and Yaa is Arg or Lys
Class: Hydrolases > Acting on peptide bonds (peptidases) > Serine endopeptidases
Synonyms: PACE 4, PACE-4, PACE4, PACE4/SPC4, paired basic amino acid-cleaving enzyme 4, paired basic amino-acid-cleaving enzyme-4, PC7, proprotein convertase PACE4, S08.075, SPC4, subtilisin-like proprotein convertase, subtilisin-like proprotein convertase 4, subtilisin-like proprotein convertase PACE4, XPACE4

Taniguchi, T.; Kuroda, R.; Sakurai, K.; Nagahama, M.; Wada, I.; Tsuji, A.; Matsuda, Y. A critical role for the carboxy terminal region of the proprotein convertase, PACE4A, in the regulation of its autocatalytic activation coupled with secretion (2002), Biochem. Biophys. Res. Commun., 290, 878-884.
Organisms: Homo sapiens
Inhibitors (-): carboxyterminal sequence of PACE4 (inhibits autocatalytic processing)
Post-translational modification: proteolytic modification (autocatalytic processing, cleavage of proprotein after Arg-Val-Lys-Arg149 results in mature protein)
Variants: deletion of 25 amino acids at the C-terminus results in accelerated maturation of the protein
Molecular weight: 103000 Da (SDS-PAGE, mature protein); 110000 Da (SDS-PAGE, proprotein)
Names used: PACE4; S08.075 (Merops ID)

Mains, R.E.; Berard, C.A.; Denault, J.B.; Zhou, A.; Johnson, R.C.; Leduc, R. PACE4: a subtilisin-like endoprotease with unique properties (1997), Biochem. J., 321, 587-593.
Organisms: Rattus norvegicus
Substrates and products: tert-butyloxycarbonyl-Arg-Val-Arg-Arg-4-methylcoumarin 7-amide + H2O -> tert-butyloxycarbonyl-Arg-Val-Arg-Arg + 7-amino-4-methylcoumarin
Inhibitors (-): decanoyl-Arg-Val-Lys-Arg-chloromethylketone (100% inhibition at 0.01 mM); EDTA (78% inhibition at 10 mM); EGTA (71% inhibition at 10 mM); HgCl2 (99% inhibition at 1 mM); leupeptin (94% inhibition at 1 mM); ZnCl2 (100% inhibition at 2 mM)
Source tissue: pituitary gland
Post-translational modification: proteolytic modification (cleavage activates the enzyme)
Molecular weight: 97000 Da (SDS-PAGE, mature protein); 106000 Da (SDS-PAGE, precursor protein)
Cloning: wild-type and deletion of the Cys-rich region
Names used: PACE4

Sucic, J.F.; Moehring, J.M.; Inocencio, N.M.; Luchini, J.W.; Moehring, T.J. Endoprotease PACE4 is Ca2+-dependent and temperature-sensitive and can partly rescue the phenotype of a furin-deficient cell strain (1999), Biochem. J., 339, 639-647.
Organisms: Homo sapiens
Substrates and products: anthrax toxin protective antigen + H2O -> ?; dipththeria toxin + H2O -> ?; insulin proreceptor + H2O -> ?; low density lipoprotein receptor-elated protein + H2O -> ?; no substrate: Pseudomonas exotoxin A; von Willebrand factor precursor + H2O -> mature von Willebrand factor + ?
Metals and ions: Ca2+ (dependent)
Inhibitors (-): EGTA (inhibits at 0.5-2 mM)
Temperature optimum: 37 °C
Temperature range: 22-30 °C (markedly decreased enzyme activity)
Cloning: expression in furin-deficient cells
Names used: PACE4

Rehemtulla, A.; Barr, P.J.; Rhodes, C.J.; Kaufman, R.J. PACE4 is a member of the mammalian propeptidase family that has overlapping but not identical substrate specificity to PACE (1993), Biochemistry, 32, 11586-11590.
Organisms: Homo sapiens
Substrates and products: no substrate: profactor IX; von Willebrand factor precursor + H2O -> mature von Willebrand factor + ? (cleavage requires both the P4 arginine and the P2 lysine)
Inhibitors (-): no inhibitor: alpha1-antitrypsin
Molecular weight: 120000 Da (SDS-PAGE)
Names used: PACE4

Tsuji, A.; Sakurai, K.; Kiyokage, E.; Yamazaki, T.; Koide, S.; Toida, K.; Ishimura, K.; Matsuda, Y. Secretory proprotein convertases PACE4 and PC6A are heparin-binding proteins which are localized in the extracellular matrix. Potential role of PACE4 in the activation of proproteins in the extracellular matrix (2003), Biochim. Biophys. Acta, 1645, 95-104.
Organisms: Homo sapiens
Natural substrates and products: enzyme binds tightly to heparin and anchors heparan sulfate proteoglycans at the extracellular matrix, role in spatiotemporal regulation of TGFbeta-related factors' biological activity
Substrates and products: L-pyroglutamyl-Arg-Thr-Lys-Arg-4-methylcoumaryl 7-amide + H2O -> ?
Activators (+): heparin (below 1 mg/ml)
Source tissue: placenta; syncytiotrophoblast
Molecular weight: 103000 Da (SDS-PAGE)
Cloning: isoform PACE4A-I
Names used: PACE4

Johnson, R.C.; Darlington, D.N.; Hand, T.A.; Bloomquist, B.T.; Mains, R.E. PACE4: a subtilisin-like endoprotease prevalent in the anterior pituitary and regulated by thyroid status (1994), Endocrinology, 135, 1178-1185.
Organisms: Rattus norvegicus
Protein: Pcsk6 (Q63415)
Source tissue: brain; liver; pituitary gland
Post-translational modification: glycoprotein (3 potential N-glycosylation sites)
Molecular weight: 45000 Da (SDS-PAGE, truncated form)
Cloning: expressed in AtT-20 cells; expressed in HEK 293 cells
Names used: PACE4

Pinnix, I.; Council, J.E.; Roseberry, B.; Onstead, L.; Mallender, W.; Sucic, J.; Sambamurti, K. Convertases other than furin cleave beta-secretase to its mature form (2001), FASEB J., 15, 1810-1812.
Organisms: Homo sapiens
Substrates and products: pro-beta site APP cleaving enzyme + H2O -> beta site APP cleaving enzyme + ? (i.e. BACE, weak substrate)
Names used: PACE4

Creemers, J.W.; Groot Kormelink, P.J.; Roebroek, A.J.; Nakayama, K.; Van de Ven, W.J. Proprotein processing activity and cleavage site selectivity of the Kex2-like endoprotease PACE4 (1993), FEBS Lett., 336, 65-69.
Organisms: Homo sapiens
Substrates and products: enzyme cleaves at sites with paired basic amino acid residues; von Willebrand factor precursor + H2O -> mature von Willebrand factor + ?
Names used: PACE4

Brakch, N.; Galanopoulou, A.S.; Patel, Y.C.; Boileau, G.; Seidah, N.G. Comparative proteolytic processing of rat prosomatostatin by the convertases PC1, PC2, furin, PACE4 and PC5 in constitutive and regulated secretory pathways (1995), FEBS Lett., 362, 143-146.
Organisms: Mammalia
Substrates and products: prosomatostatin + H2O -> somatostatin-14 + somatostatin-28 (enzyme cleaves at a dibasic Arg-Lys site)
Names used: PACE4

Zhong, M.; Benjannet, S.; Lazure, C.; Munzer, S.; Seidah, N.G. Functional analysis of human PACE4-A and PACE4-C isoforms: identification of a new PACE4-CS isoform (1996), FEBS Lett., 396, 31-36.
Organisms: Homo sapiens
Substrates and products: PACE4-CS recognizes the motifs X-Ala and X-Pro; pro7B2 + H2O -> 7B2 + ? (PACE4-A)
Source tissue: Caco-2 cell (PACE4-C, PACE4-CS and PACE4-C); Hep-G2 cell (PACE4-C, PACE4-CS and PACE4-C); LoVo cell (PACE4-C and PACE4-C)
Molecular weight: 77000 Da (PACE4-CS, SDS-PAGE); 150000 Da (PACE4-A, SDS-PAGE)
Cloning: full length PACE4-A, C-terminally truncated PACE4-C which lacks 11 amino acids a t the end of its chaperone-like P-domain, C-terminally shortened version of PACE4-C and PACE4-CS
Names used: PACE4

Gordon, V.M.; Rehemtulla, A.; Leppla, S.H. A role for PACE4 in the proteolytic activation of anthrax toxin protective antigen (1997), Infect. Immun., 65, 3370-3375.
Organisms: Mammalia
Natural substrates and products: role in proteolytic activation of anthrax toxin PA
Substrates and products: anthrax toxin PA + H2O -> ? (contains the sequence RKKR at the cleavage site); enzyme requires basic residues in the -1, -2 and -4 position of the substrate sequence, can recognize RAAR and, to a much lesser extent, KR and RR
Names used: PACE4

Mori, K.; Kii, S.; Tsuji, A.; Nagahama, M.; Imamaki, A.; Hayashi, K.; Akamatsu, T.; Nagamune, H.; Matsuda, Y. A novel human PACE4 isoform, PACE4E is an active processing protease containing a hydrophobic cluster at the carboxy terminus (1997), J. Biochem., 121, 941-948.
Organisms: Homo sapiens
Protein: PCSK6 (P29122)
Substrates and products: von Willebrand factor precursor + H2O -> mature von Willebrand factor + ?
Source tissue: brain; cerebellum; pituitary gland; placenta
Post-translational modification: proteolytic modification (precursor form is cleaved into a mature form)
Molecular weight: 105000 Da (SDS-PAGE, mature protein); 112000 Da (SDS-PAGE, precursor protein)
Cloning: isoform PACE4E-I and truncated mutant, expressed in COS-1 cells; isoform PACE4E-II expressed in COS-1 cells
Names used: PACE4

Mori, K.; Imamaki, A.; Nagata, K.; Yonetomi, Y.; Kiyokage-Yoshimoto, R.; Martin, T.J.; Gillespie, M.T.; Nagahama, M.; Tsuji, A.; Matsuda, Y. Subtilisin-like proprotein convertases, PACE4 and PC8, as well as furin, are endogenous proalbumin convertases in HepG2 cells (1999), J. Biochem., 125, 627-633.
Organisms: Homo sapiens
Substrates and products: proalbumin + H2O -> albumin + ?
Source tissue: Hep-G2 cell; liver (main transcript: isorform PACE4A-II)
Molecular weight: 95000 Da (SDS-PAGE)
Names used: PACE4

Tsuji, A.; Ikoma, T.; Hashimoto, E.; Matsuda, Y. Development of selectivity of alpha1-antitrypsin variant by mutagenesis in its reactive site loop against proprotein convertase. A crucial role of the P4 arginine in PACE4 inhibition (2002), Protein Eng., 15, 123-130.
Organisms: Homo sapiens
Natural substrates and products: pro-complement C3 + H2O -> ?
Substrates and products: L-pyroglutamyl-RTKR-4-methylcoumarin 7-amide + H2O -> ?
Inhibitors (-): alpha1-antitrypsin variant AVRR (50% inhibition above 0.002 mM); alpha1-antitrypsin variant PDX (50% inhibition above 0.00002 mM, forms a complex with the enzyme); alpha1-antitrypsin variant RVRR (50% inhibition at 0.000005 mM, forms a complex with the enzyme); EDTA (85% inhibition at 20 mM)
Cloning: isoform PACE4A-I
Names used: PACE4

Tsuji, A.; Kikuchi, Y.; Sato, Y.; Koide, S.; Yuasa, K.; Nagahama, M.; Matsuda, Y. A proteomic approach reveals transient association of reticulocalbin-3, a novel member of the CREC family, with the precursor of subtilisin-like proprotein convertase, PACE4 (2006), Biochem. J., 396, 51-59.
Organisms: Homo sapiens
Activators (+): selective and transient association of reticulocalbin-3 with the precursor of PACE4 plays an important role in the biosynthesis of PACE4; reticulocalbin-3 (efficiency of PACE4 secretion increases 2fold by coexpression with wild type reticulocalbin-3)
Inhibitors (-): A23187 (if reticulocalbin-3 binds to proPACE4 transiently during its biosynthesis, this Ca2+-specific ionophore can block the maturation of proPACE4 to PACE4, accumulation of the proPaCE4-recticulocalbin-3 complex in the cells); alpha1-antitrypsin variant RVRR; Ca2+ (Ca2+ ionophore inhibits protein maturation); reticulocalbin-1 (reduces efficiency of PACE4 secretion by 21%)
Source tissue: embryonic kidney cell line; HEK-293 cell
Molecular weight: 110000 Da (SDS-PAGE, proPACE4); 110000 Da (pre-mature protein, SDS-PAGE)
Application: selective and transient association of reticulocalbin-3 with the precursor of PACE4 plays an important role in the biosynthesis of PACE4
Names used: PACE 4; PACE4; paired basic amino-acid-cleaving enzyme-4

Bassi, D.E.; Lopez De Cicco, R.; Cenna, J.; Litwin, S.; Cukierman, E.; Klein-Szanto, A.J. PACE4 expression in mouse basal keratinocytes results in basement membrane disruption and acceleration of tumor progression (2005), Cancer Res., 65, 7310-7319.
Organisms: Rattus norvegicus
Substrates and products: the main substrates for PACE4 are membrane type matrix metalloproteinases
Cloning: expressed in transgenic keratinocytes of K5.PACE4 mice
Application: medicine (PACE4 overexpression results in enhanced susceptibility to carcinogenesis and tumor progression pointing to a new target for blocking tumor cell invasiveness, PACE4 enhances induced epidermal proliferation, activates matrix metalloproteinases in vivo, disrupts basement membrane structure, increases susceptibility to skin cancer and induces higher levels of matrix metalloproteinases and tumors of advanced malignant phenotype)
Names used: PACE4

Birsoy, B.; Berg, L.; Williams, P.H.; Smith, J.C.; Wylie, C.C.; Christian, J.L.; Heasman, J. XPACE4 is a localized pro-protein convertase required for mesoderm induction and the cleavage of specific TGFb proteins in Xenopus development (2005), Development, 132, 591-602.
Organisms: Xenopus laevis
Protein: PACE4 (Q5G5T8), PACE4 (Q5G5T9)
Substrates and products: no cleavage of Xnr5, Derrière or ActivinB pro-proteins; Vg1 + H2O -> ? (Vg1 in a TgF beta-related growth factor localized to vegetal blastomers in Xenopus embryos); Xnr1 + H2O -> ? (i.e. Nodal-related protein 1); Xnr2 + H2O -> ? (i.e. Nodal-related protein 2); Xnr3 + H2O -> ? (i.e. Nodal-related protein 3)
Inhibitors (-): antisense oligo 5 (depletes XPACE4 to 5-10% of control levels; depletes XPACE4 to 5-10% of control levels)
Localisation: cytoplasm (diffusely distributed in the vegetal cytoplasm of full-growth oocytes); mitochondrion (in stage 1 oocytes, XPACE4 localizes to the mitochondrial cloud, at stage 2, the mitochondrial cloud disperses, then XPACE4 mRNA co-localizes with the vegetal cortex where it remains for the rest of oogenesis)
Source tissue: blastula (maximum expression of XPACE4 at the early blastula stage); brain (at tailbud stage); embryo (enriched in vegetal masses, with no significant asymmetrical distribution between dorsal and ventral halves); endoderm (at the gastrula stage); gastrula; notochord (at tailbud stage); olfactory bulb (at tailbud stage); oocyte (enriched in vegetal halves, with no significant asymmetrical distribution between dorsal and ventral halves)
Molecular weight: 25000-70000 Da (Northern blot analysis, three different XPACE4 RNA species)
Application: maternal XPACE4 plays an important role in embryonic patterning by regulating the production of a subset of active mature TGFbeta proteins in specific sites, it is required for the endogenous mesoderm inducing activity of vegetal cells before gastrulation
Names used: XPACE4

Mains, R.E. Proprotein convertase PACE4 (2004), Handbook of Proteolytic Enzymes (Barrett, A. J. , Rawlings, N. D. , Woessner, J. F. , Eds. ) Academic Press, 2, 1871-1874.
Organisms: Aplysia sp., Mus musculus, Homo sapiens, Rattus norvegicus
Protein: PCSK6 (P29122) [Homo sapiens]; Pcsk6 (Q63415) [Rattus norvegicus]
Substrates and products: envelope glycoprotein gp160 -> ? (well activated by PaCE4) [Homo sapiens]; does not cleave proopiomelanocortin, proglucagon, prosomatostatin and secretogranin in neuroendocrine cells [Rattus norvegicus]
Inhibitors (-): alpha1-proteinase inhibitor-Portland and alpha1-proteinase inhibitor-Pittsburgh have little effect on PACE4 activity [Mus musculus]
Source tissue: cerebellum (Purkinje cells, highest levels) [Rattus norvegicus]; gut [Rattus norvegicus]; gut (lower levels) [Homo sapiens]; heart [Rattus norvegicus]; HEK-293 cell [Homo sapiens]; kidney (lower levels) [Homo sapiens, Rattus norvegicus]; liver [Rattus norvegicus]; liver (lower levels) [Homo sapiens]; lung [Rattus norvegicus]; lung (lower levels) [Homo sapiens]; 3T3 cell [Mus musculus]; secretory vesicle [Aplysia sp.]; subcortical nucleus [Rattus norvegicus]; nervous system (high levels) [Rattus norvegicus]; neuroendocrine cell [Rattus norvegicus]; pituitary gland cell line (highest levels) [Rattus norvegicus]; spleen (lower levels) [Homo sapiens]
Application: PACE4 contributes to prohormone processing under some circumstances [Aplysia sp.]; PACE4 is crucial to normal adipocyte differentation [Mus musculus]; the pattern of PACE4 expression in development suggests a role in the extracellular actions or activation of inductive signals [Rattus norvegicus]
Names used: PACE4 [Mus musculus, Aplysia sp., Homo sapiens, Rattus norvegicus]; paired basic amino-acid-cleaving enzyme-4 [Rattus norvegicus]; PC7 [Rattus norvegicus]; SPC4 [Rattus norvegicus]

Nour, N.; Mayer, G.; Mort, J.S.; Salvas, A.; Mbikay, M.; Morrison, C.J.; Overall, C.M.; Seidah, N.G. The cysteine-rich domain of the secreted proprotein convertases PC5A and PACE4 functions as a cell surface anchor and interacts with tissue inhibitors of metalloproteinases (2005), Mol. Biol. Cell, 16, 5215-5226.
Organisms: Mus musculus
Localisation: cell surface
Variants: mutant pIRES2-PACE4-deltaC-V5 lacking the cysteine-rich domain
Cloning: overexpression of FL-PACE4 in COS-1 cells
Application: the cysteine-rich domain of PACE4 binds the C-terminal segment of tissue inhibitor of metalloproteinase-2, which is responsible for the attachment of this complex to the cell surface
Names used: PACE4

Lapierre, M.; Siegfried, G.; Scamuffa, N.; Bontemps, Y.; Calvo, F.; Seidah, N.G.; Khatib, A.M. Opposing function of the proprotein convertases furin and PACE4 on breast cancer cells malignant phenotypes: role of tissue inhibitors of metalloproteinase-1 (2007), Cancer Res., 67, 9030-9034.
Organisms: Homo sapiens
Source tissue: breast cancer cell
Cloning: expressed in MDA-MB-231 cells
Names used: PACE 4

Page, R.E.; Klein-Szanto, A.J.; Litwin, S.; Nicolas, E.; Al-Jumaily, R.; Alexander, P.; Godwin, A.K.; Ross, E.A.; Schilder, R.J.; Bassi, D.E. Increased expression of the pro-protein convertase furin predicts decreased survival in ovarian cancer (2007), Cell. Oncol., 29, 289-299.
Organisms: Homo sapiens
Source tissue: HOSE cell; ovarian epithelium
Names used: PACE-4

Akamatsu, T.; Purwanti, N.; Karabasil, M.R.; Li, X.; Yao, C.; Kanamori, N.; Hosoi, K. Temporospatially regulated expression of subtilisin-like proprotein convertase PACE4 (SPC4) during development of the rat submandibular gland (2007), Dev. Dyn., 236, 314-320.
Organisms: Rattus norvegicus
Protein: Pcsk6 (Q63415)
Source tissue: submandibular gland
Names used: PACE4; SPC4; subtilisin-like proprotein convertase 4

Yuasa, K.; Suzue, K.; Nagahama, M.; Matsuda, Y.; Tsuji, A. Transcriptional regulation of subtilisin-like proprotein convertase PACE4 by E2F: possible role of E2F-mediated upregulation of PACE4 in tumor progression (2007), Gene, 402, 103-110.
Organisms: Homo sapiens
Activators (+): the E2F1 transcription factor upregulates the expression of PACE4
Cloning: expressed in IMR90 fibroblasts and HT1080 fibrosarcoma cells
Names used: PACE4; subtilisin-like proprotein convertase

Seidah, N.G.; Mayer, G.; Zaid, A.; Rousselet, E.; Nassoury, N.; Poirier, S.; Essalmani, R.; Prat, A. The activation and physiological functions of the proprotein convertases (2008), Int. J. Biochem. Cell Biol., 40, 1111-1125.
Organisms: Homo sapiens
Localisation: cell surface (activated at the cell surface where it is tethered to heparan sulfate proteoglycans)
Cloning: expressed in mutant CHO-derived PgsD-677 cells and Mus musculus liver
Names used: PACE 4

Tsuji, A.; Kanie, H.; Makise, H.; Yuasa, K.; Nagahama, M.; Matsuda, Y. Engineering of alpha 1-antitrypsin variants selective for subtilisin-like proprotein convertases PACE4 and PC6: importance of the P2 residue in stable complex formation of the serpin with proprotein convertase (2007), Protein Eng. Des. Sel., 20, 163-170.
Organisms: Homo sapiens
Inhibitors (-): alpha1-antitrypsin variant Portland (contains a minimal consensus sequence (Arg-X-X-Arg) for efficient cleavage by furin in its reactive site loop); alpha1-antitrypsin variant RRRRSA (rat alpha-antitrypsin showing substitution of Arg-Arg-Arg-Arg for Ala-Val-Pro-Met352 at P4-P1 and Ala for Leu354 at P2'); alpha1-antitrypsin variant RRRRSL (rat alpha-antitrypsin showing substitution of Arg-Arg-Arg-Arg for Ala-Val-Pro-Met352 at P4-P1); not inhibited by alpha1-antitrypsin variant AVRR
Names used: PACE 4 (member of the subtilisin-like proprotein convertase family)

Freyer, C.; Kilpatrick, L.M.; Salamonsen, L.A.; Nie, G. Pro-protein convertases (PCs) other than PC6 are not tightly regulated for implantation in the human endometrium (2007), Reproduction, 133, 1189-1197.
Organisms: Homo sapiens
Protein: PCSK6 (P29122)
Source tissue: endometrium
Names used: PACE4

Malfait, A.M.; Arner, E.C.; Song, R.H.; Alston, J.T.; Markosyan, S.; Staten, N.; Yang, Z.; Griggs, D.W.; Tortorella, M.D. Proprotein convertase activation of aggrecanases in cartilage in situ (2008), Arch. Biochem. Biophys., 478, 43-51.
Organisms: Rattus norvegicus
Protein: Pcsk4 (Q78EH2)
Natural substrates and products: PACE4 is identified as a proprotein convertase responsible for activation of aggrecanases in osteoarthritic and cytokine-stimulated cartilage
Substrates and products: benzyloxycarbonyl-REKR-7-amido-4-trifluoromethylcoumarin + H2O -> ?; proADAMTS-4 + H2O -> ? (recombinant PACE4 activates proADAMTS-4 by removal of the prodomain); proADAMTS-5 + H2O -> ? (recombinant PACE4 activates proADAMTS-5 by removal of the prodomain)
Inhibitors (-): decanoyl-RVKR-chloromethyl ketone
KM: 0.251 mM for benzyloxycarbonyl-REKR-7-amido-4-trifluoromethylcoumarin
Source tissue: cartilage (presence of PACE4 protein is restricted to chondrocytes of healthy cartilage, whereas the expression is increased in osteoarthritis cartilage)
Application: medicine (PACE4 represents a target for the development of osteoarthritis therapeutics)

Padua, M.B.; Hansen, P.J. Regulation of DNA synthesis and the cell cycle in human prostate cancer cells and lymphocytes by ovine uterine serpin (2008), BMC Cell Biol., 9, 5.
Organisms: Mus musculus
Protein: Pcsk4 (P29121)
Natural substrates and products: preprohepcidin + H2O -> ? (key role of the convertases furin, PACE4, PC5 and/or PC7 in the generation and secretion of active hepcidin)
Substrates and products: preprohepcidin + H2O -> ? (key role of the convertases furin, PACE4, PC5 and/or PC7 in the generation and secretion of active hepcidin. PC7 processes this peptide at the cleavage site of preprohepcidin PMFQRRRRR-/-, resulting in a major 1305 Da N-terminal product. Two minor products with masses of 149 Da and 993 Da are also detected which correspond to the loss of one (PMFQRRRR) or two (PMFQRRR) C-terminal Arg, respectively)
Source tissue: liver; stomach
Names used: PACE4

Akamatsu, T.; Azlina, A.; Purwanti, N.; Karabasil, M.R.; Hasegawa, T.; Yao, C.; Hosoi, K. Inhibition and transcriptional silencing of a subtilisin-like proprotein convertase, PACE4/SPC4, reduces the branching morphogenesis of and AQP5 expression in rat embryonic submandibular gland (2009), Dev. Biol., 325, 434-443.
Organisms: Rattus norvegicus
Protein: Pcsk4 (Q78EH2)
Substrates and products: PACE4 regulates the submandibular gland development via the activation of some growth/differentiation factors
Names used: PACE4/SPC4

Remacle, A.G.; Shiryaev, S.A.; Oh, E.S.; Cieplak, P.; Srinivasan, A.; Wei, G.; Liddington, R.C.; Ratnikov, B.I.; Parent, A.; Desjardins, R.; Day, R.; Smith, J.W.; Lebl, M.; Strongin, A.Y. Substrate cleavage analysis of furin and related proprotein convertases. A comparative study (2008), J. Biol. Chem., 283, 20897-20906.
Organisms: Homo sapiens
Protein: PCSK6 (P29122)
Substrates and products: substrate cleavage analysis; pGlu-Arg-Thr-Lys-Arg-7-amido-4-methylcoumarin + H2O -> pGlu-Arg-Thr-Lys-Arg + 7-amino-4-methylcoumarin; pGlu-Arg-Thr-Lys-Arg-7-amido-4-methylcoumarin + H2O -> ?
KM: 0.0037 mM for pGlu-Arg-Thr-Lys-Arg-7-amido-4-methylcoumarin

Komiyama, T.; Coppola, J.M.; Larsen, M.J.; van Dort, M.E.; Ross, B.D.; Day, R.; Rehemtulla, A.; Fuller, R.S. Inhibition of furin/PC-catalyzed surface and intracellular processing by small molecules (2009), J. Biol. Chem., 284, 15729-15738.
Organisms: Rattus norvegicus
Protein: Pcsk4 (Q78EH2)
Inhibitors (-): 2-(11-hydroxy-3-oxo-3H-dibenzo[c,h]xanthen-7-yl)benzoic acid; 3,3',3'',3'''-(benzene-1,4-diyldimethanetriyl)tetrakis(4-hydroxy-2H-chromen-2-one); 3,3'-(1,3-benzodioxol-5-ylmethanediyl)bis(4-hydroxy-2H-chromen-2-one); 3,3'-(2,3-dihydro-1H-inden-5-ylmethanediyl)bis(4-hydroxy-2H-chromen-2-one)
Ki: 0.0083 mM for 3,3',3'',3'''-(benzene-1,4-diyldimethanetriyl)tetrakis(4-hydroxy-2H-chromen-2-one); 0.012 mM for 2-(11-hydroxy-3-oxo-3H-dibenzo[c,h]xanthen-7-yl)benzoic acid; 0.013 mM for 3,3'-(2,3-dihydro-1H-inden-5-ylmethanediyl)bis(4-hydroxy-2H-chromen-2-one); 0.014 mM for 3,3'-(1,3-benzodioxol-5-ylmethanediyl)bis(4-hydroxy-2H-chromen-2-one)

Xiao, Y.; Chen, G.; Richard, J.; Rougeau, N.; Li, H.; Seidah, N.G.; Cohen, E.A. Cell-surface processing of extracellular human immunodeficiency virus type 1 Vpr by proprotein convertases (2008), Virology, 372, 384-397.
Organisms: Homo sapiens
Protein: PCSK4 (Q6UW60)
Natural substrates and products: human immunodeficiency virus type 1 Vpr + H2O -> ? (undergoes proteolytic processing at a very well conserved proprotein convertase cleavage site, R85QRR88-/-, proprotein convertases PC5 and PACE4 can efficiently process extracellular Vpr)
Names used: PACE4

Fuller, J.A.; Brun-Zinkernagel, A.M.; Clark, A.F.; Wordinger, R.J. Subtilisin-like proprotein convertase expression, localization, and activation in the human retina and optic nerve head (2009), Invest. Ophthalmol. Vis. Sci., 50, 5759-5768.
Organisms: Homo sapiens
Source tissue: optic nerve (PACE4 is limited to the glia and the retina of the optic nerve head); retina (PACE4 is limited to the glia and the retina of the optic nerve head)
Names used: PACE4

Byun, S.; Tortorella, M.D.; Malfait, A.M.; Fok, K.; Frank, E.H.; Grodzinsky, A.J. Transport and equilibrium uptake of a peptide inhibitor of PACE4 into articular cartilage is dominated by electrostatic interactions (2010), Arch. Biochem. Biophys., 499, 32-39.
Organisms: Rattus norvegicus
Metals and ions: Ca2+ (dependent on)
Inhibitors (-): L-Arg-L-Tyr-L-Lys-L-Arg-L-Thr (peptide inhibitor of PACE4)
IC50: 0.002 mM for L-Arg-L-Tyr-L-Lys-L-Arg-L-Thr
Names used: PACE4; proprotein convertase PACE4

Yuasa, K.; Masuda, T.; Yoshikawa, C.; Nagahama, M.; Matsuda, Y.; Tsuji, A. Subtilisin-like proprotein convertase PACE4 is required for skeletal muscle differentiation (2009), J. Biochem., 146, 407-415.
Organisms: Mus musculus
Function: malfunction (the expression of myosin light chain mRNA transcript is markedly reduced in PACE4 knockdown cells); physiological function (PACE4 plays a critical role in myogenic differentiation of C2C12 cells through its association with the insulin-like growth factor-II pathway)
Expression: down-regulated (PACE4 expression is markedly decreased in the presence of 0.05 mM decanoyl-L-Arg-L-Val-L-Lys-L-Arg-chloromethylketone); up-regulated (PACE4 mRNA levels increase markedly during myogenesis, the PI3K inhibitor LY294002 blocks the induction of PACE4 mRNA, up-regulation of PACE4 transcripts is mediated through the PI3 kinase pathway)
Source tissue: C2C12 cell; myoblast
Names used: PACE-4; subtilisin-like proprotein convertase PACE4

Akamatsu, T.; Azlina, A.; Javkhlan, P.; Hasegawa, T.; Yao, C.; Hosoi, K. Salivary gland development: its mediation by a subtilisin-like proprotein convertase, PACE4 (2009), J. Med. Invest., 56, 241-246.
Organisms: Rattus norvegicus
Substrates and products: BMP2 proprotein + H2O -> BMP2 + ?
Inhibitors (-): decanoyl-L-Arg-L-Val-L-Lys-L-Arg-chloromethylketone (potent inhibitor)
Function: physiological function (PACE4 regulates submandibular gland development via the activation of proproteins involved in salivary branching and/or salivary acinar differentiation)
Expression: down-regulated (decanoyl-L-Arg-L-Val-L-Lys-L-Arg-chloromethylketone suppresses the expression of PACE4); the expression of PACE4 is not suppressed by furin
Source tissue: submandibular gland (PACE4 is intensely expressed in the submandibular epithelium-derived cells including proacinar, terminal tubular, and presumptive ductal cells in the prenatal submandibular gland)
Names used: PACE4; SPC4; subtilisin-like proprotein convertase 4

Mesnard, D.; Donnison, M.; Fuerer, C.; Pfeffer, P.L.; Constam, D.B. The microenvironment patterns the pluripotent mouse epiblast through paracrine Furin and Pace4 proteolytic activities (2011), Genes Dev., 25, 1871-1880.
Organisms: Mus musculus
Natural substrates and products: CLIP protein + H2O -> ?; pro-Nodal + H2O -> ?
Function: physiological function (Pace4 activates Nodal in the epiblast to maintain pluripotency. Secreted Pace4 stimulates mesoderm and endoderm formation. Expression of Pace4 in the extraembryonic ectoderm suppresses neural differentiation)
Source tissue: embryo; epiblast; epithelial cell
Names used: PACE4

Akamatsu, T. Physiological role of a subtilisin - Like proprotein convertase, PACE4, in submandibular gland development (2010), J. Oral Biosci., 52, 81-93.
Organisms: Rattus norvegicus
Natural substrates and products: pro-branching morphogenesis protein 2 + H2O -> ?
Inhibitors (-): decanoyl-L-Arg-L-Val-L-Lys-chloromethylketone (potent inhibitor); not inhibited by leupeptin and soybean trypsin inhibitor
Function: malfunction (silencing of PACE4 causes the suppression of branching morphogenesis and aquaporin 5 expression in rat embryonic submandibular gland rudiments culture system); physiological function (PACE4 plays an important role in submandibular gland development)
Source tissue: submandibular gland
Names used: PACE4; SPC4

Yuasa, K.; Futamatsu, G.; Kawano, T.; Muroshita, M.; Kageyama, Y.; Taichi, H.; Ishikawa, H.; Nagahama, M.; Matsuda, Y.; Tsuji, A. Subtilisin-like proprotein convertase paired basic amino acid-cleaving enzyme 4 is required for chondrogenic differentiation in ATDC5 cells (2012), FEBS J., 279, 3997-4009.
Organisms: Mus musculus
Natural substrates and products: proform bone morphogenetic protein 6 + H2O -> mature bone morphogenetic protein 6 + ? (BMP6, the substrate is exclusively found in hypertrophic chondrocytes)
Substrates and products: proform bone morphogenetic protein 6 + H2O -> mature bone morphogenetic protein 6 + ? (BMP6, recombinantly expressed FLAG-tagged human substrate protein. The enzyme recognizes the sequence RTTR(371-374) of human BMP6 and cleaves proBMP6 at its C-terminus)
Inhibitors (-): alpha1-antitrypsin; decanoyl-Arg-Val-Lys-Arg-chloromethylketone
Function: evolution (the enzyme belongs to the subtilisin-like proprotein convertase (SPC) family); malfunction (enzyme PACE4 knockdown causes blockage of chondrogenic differentiation through downregulation of proBMP6 activation); physiological function (the enzyme is required for chondrogenic differentiation, e.g. for differentiation of ATDC-5 cells into type II collagen-expressing chondrocytes, type X collagen-expressing hypertrophic chondrocytes, and mineralizing chondrocytes)
Expression: up-regulated (enzyme PACE4 mRNA levels increase markedly during chondrogenic differentiation of ATDC-5 cells, overview)
Source tissue: ATDC-5 cell (an embryonal carcinoma-derived clonal cell line); chondrocyte (hypertrophic chondrocyte)
Names used: PACE4; paired basic amino acid-cleaving enzyme 4; SPC4; subtilisin-like proprotein convertase 4

Kara, I.; Poggi, M.; Bonardo, B.; Govers, R.; Landrier, J.F.; Tian, S.; Leibiger, I.; Day, R.; Creemers, J.W.; Peiretti, F. The paired basic amino acid-cleaving enzyme 4 (PACE4) is involved in the maturation of insulin receptor isoform B: an opportunity to reduce the specific insulin receptor-dependent effects of insulin-like growth factor 2 (IGF2) (2015), J. Biol. Chem., 290, 2812-2821.
Organisms: Homo sapiens
Protein: PCSK6 (P29122)
Natural substrates and products: insulin receptor isoform B zymogen + H2O -> mature insulin receptor isoform B + ? (maturation)
Substrates and products: insulin receptor isoform B zymogen + H2O -> mature insulin receptor isoform B + ?; no activity with insulin receptor isoform A zymogen
Inhibitors (-): decanoyl-Arg-Val-Lys-Arg-chloromethylketone; phenylacetyl-Arg-Val-Arg-4-amidinobenzylamide
Function: metabolism (insulin receptor requires the proteolytic cleavage of its proform by intra-Golgi furin-like activity. In mammalian cells, insulin receptor is expressed as two isoforms B and A that are responsible for insulin action, but only isozyme A transmits the growth-promoting and mitogenic effects of insulin-like growth factor 2. The two insulin receptor isoforms are similarly cleaved by furin, but when this furin-dependent maturation is inefficient, insulin receptor proforms move to the cell surface where the proprotein convertase PACE4 selectively supports insulin receptor B maturation); physiological function (the enzyme is involved in the maturation of insulin receptor isoform B, thereby reducing the specific insulin receptor-dependent effects of insulin-like growth factor 2, IGF2)
Localisation: cell surface (the enzyme is constitutively secreted into the extracellular media and localizes at the cell surface and in the extracellular matrix); extracellular (the enzyme is constitutively secreted into the extracellular media and localizes at the cell surface and in the extracellular matrix)
pH optimum: preference of the enzyme for cleaving substrates at neutral pH
Cloning: recombinant enzyme expression in LoVo, HeLa, and HEK293 cells
Names used: paired basic amino acid-cleaving enzyme 4